CBX1: innate immunity interactions
Curated in InnateDB. Organism: Homo sapiens.

- RNF2 (RING1B) physically associates with CBX1 (physical association). anti bait coimmunoprecipitation, epithelial cell, prostate gland, PMID 24457600